4-HNE in pulmonary fibrosis development
Inhibition of the 4-hydroxynonenal-regulated JNK/c-Jun pathway improves bleomycin-induced lung fibrosis. Chen-Chi Liu, et al. Biomed J. 2026 Jun;49(3). PMC13226823, F9

Hypothetical model of 4-HNE in pulmonary fibrosis development. 4-HNE induced epithelial damage and regulated TGF-β expression via JNK/c-Jun pathway activation, which can be inhibited by Fer-1 and DFO treatment
